Pathway: isopentenyl diphosphate biosynthesis via mevalonate pathway
Organism: Dictyostelium discoideum (Social amoeba)

Class: Isoprenoid biosynthesis

Sub-pathway: isopentenyl diphosphate from (R)-mevalonate
Step 1 of 3: Mevalonate kinase, gene mvk, UniProt Q86AG7, EC 2.7.1.36
  (R)-mevalonate + ATP = (R)-5-phosphomevalonate + ADP + H(+) [RHEA:17065]
  Cofactors: Mg(2+)
  Location: Cytoplasm
